Organism: Homo sapiens

Components:
- tetra-mu3-sulfido-tetrairon (CHEBI:49883)
- the complex BRCA1-BARD1 complex (CPX-715)
- TOPBP1 (DNA topoisomerase 2-binding protein 1, UniProt Q92547)
- BRIP1 (Fanconi anemia group J protein, UniProt Q9BX63)

All protein subunits: BARD1, BRCA1, BRIP1, TOPBP1
Disease: Fanconi anemia [MONDO:0019391]:Fanconi anemia (FA) is a hereditary DNA repair disorder characterized by progressive pancytopenia with bone marrow failure, variable congenital malformations and predisposition to develop hematological or solid tumors.; Hereditary breast and ovarian cancer syndrome [MONDO:0003582]: An autosomal dominant inherited syndrome caused by mutations in the BRCA1 or BRCA2 genes. Patients are at high risk of developing breast cancer, particularly before the age of fifty, high risk of developing a second primary breast cancer, and high risk of developing both breast and ovarian cancer.
EC: 3.6.4.13
PDB structures: 1t15, 1t29, 1jm7, 3al3
hu.MAP: huMAP3_00528.1
Evidence: biological system reconstruction evidence based on inference from background scientific knowledge used in manual assertion (ECO:0005547)
References: PMID 22369660, PMID 25400280, PMID 16391231, PMID 14576433

Complex: BRCA1-B complex
Complex Portal accession: CPX-4426

DNA helicase complex that binds and unwids DNA in a 5-prime to 3-prime direction during S phase at DNA damage sites. BRCA1-B complex is required for replication stress induced checkpoint control and DNA repair through homologous recombination (HR). Mutations in binding regions of BRCA1 and BRIP1 proteins are associated with Fanconi anemia and familial breast cancer.

Properties: Complex assembly occurs at DNA damage sites and is triggered by phosphorylation at Ser990 in BRIP1 subunit by CDK kinases. Phosphorylated Ser990 of BRIP1 binds the BRCT domain of BRCA1 in the pre-assembled BARD1-BRCA1 heterodimer (CPX-715).

Gene Ontology: BRCA1-B complex (GO:0070532); damaged DNA binding (GO:0003684); 5'-3' DNA helicase activity (GO:0043139); DNA repair (GO:0006281); nucleus (GO:0005634); homologous recombination (GO:0035825)